A KEGG ortholog group

## Pathways
ABC transporters (map02010)
Phagosome (map04145)
Antigen processing and presentation (map04612)
Human cytomegalovirus infection (map05163)
Herpes simplex virus 1 infection (map05168)
Epstein-Barr virus infection (map05169)
Human immunodeficiency virus 1 infection (map05170)
Primary immunodeficiency (map05340)

## Diseases
MHC class I deficiency (H00984)

## Functional classification
KEGG Orthology (KO) > Brite Hierarchies > Protein families: signaling and cellular processes > Transporters
Enzymes > 7. Translocases > 7.4  Catalysing the translocation of amino acids and peptides > 7.4.2  Linked to the hydrolysis of a nucleoside triphosphate > 7.4.2.14  ABC-type antigen peptide transporter
Transporters > ABC transporters, eukaryotic type > ABCB (MDR/TAP) subfamily > ABCB2, 3, 8, 9, 10 subgroups

The ortholog described above: ATP-binding cassette, subfamily B (MDR/TAP), member 3
KEGG ortholog K05654
Symbol: ABCB3, TAP2
EC: 7.4.2.14

## Genes in model organisms
Homo sapiens (human): TAP2
Mus musculus (house mouse): Tap2
Rattus norvegicus (rat): Tap2
Danio rerio (zebrafish): tap2a, tap2t

## Cross-references
GO: 0015433
TC: 3.A.1.209

## References
Leonhardt RM et al. Three tapasin docking sites in TAP cooperate to facilitate transporter stabilization and heterodimerization. J Immunol 192:2480-94 (2014) doi:10.4049/jimmunol.1302637
Beck S et al. DNA sequence analysis of 66 kb of the human MHC class II region encoding a cluster of genes for antigen processing. J Mol Biol 228:433-41 (1992) PMID:1453454
